EC 2.1.1.37: DNA (cytosine-5-)-methyltransferase (BRENDA) (part 6 of 6)
Reaction: S-adenosyl-L-methionine + DNA containing cytosine = S-adenosyl-L-homocysteine + DNA containing 5-methylcytosine

Protein in Spiroplasma monobiae: sssIM (P15840) [Slaska-Kiss 2012, Stier 2013, Albert 2018]
Substrates and products in Spiroplasma monobiae: enzyme can additionally deaminate cytosine to uracil in a slow reaction in the absence of SAM, and the rate of this reaction can be increased by the SAM analogue 5'-amino-5'-deoxyadenosine. SssI-catalyzed deamination of C5-methylcytosine is not detected [Stier 2013]
Variants in Spiroplasma monobiae: truncated inactive N-terminal fragments of M.SssI can assemble with truncated inactive C-terminal fragments to form active enzyme in vivo when produced in the same Escherichia coli cell. Overlapping and non-overlapping fragments as well as fragments containing short appended foreign sequences have complementation capacity. In optimal combinations C-terminal fragments start between conserved motif VIII. Fusions of two N-terminal and two C-terminal fragments to 21.6 kDa zinc finger domains only slightly reduce complementation ability of the fragments [Slaska-Kiss 2012]; creation of genes encoding circularly permuted variants of M.SssI. Six of the seven M.SssI permutants have detectable MTase activity. Permutant cp58M.SssI, in which the new N-terminus is located between conserved motifs II and III, has by far the highest activity. The MTase activity of the permutants measured in cell extracts is in most cases substantially lower than that of the wild-type enzyme, although permutation sites were designed to fall outside of conserved motifs [Albert 2018]
Cloning in Spiroplasma monobiae: expression in Escherichia coli [Slaska-Kiss 2012]
Names used in Spiroplasma monobiae: M.SssI [Slaska-Kiss 2012, Albert 2018]; sssIM [Slaska-Kiss 2012]; SSSI [Stier 2013]; ssssIM [Albert 2018]

Protein in Moraxella sp.: studied in [Dubey 1992]
Substrates and products in Moraxella sp.: S-adenosyl-L-methionine + DNA -> S-adenosyl-L-homocysteine + DNA containing 5-methylcytosine [Dubey 1992]; S-adenosyl-L-methionine + DNA -> S-adenosyl-L-homocysteine + DNA containing 5-methylcytosine (the enzyme recognizes the sequence 5'-CCGG-3' and methylates the outer cytosine residue) [Dubey 1992]
Subunits in Moraxella sp.: monomer (1 * 49000, at low concentrations, less than 0.4 mg/ml, the enzyme is a monomer in solution but at higher concentrations, greater than 3.0 mg/ml it exists predominantly as a dimer, SDS-PAGE) [Dubey 1992]
Molecular weight in Moraxella sp.: 48000-54000 Da (gel filtration) [Dubey 1992]; 49000 Da (1 * 49000, at low concentrations, less than 0.4 mg/ml, the enzyme is a monomer in solution but at higher concentrations, greater than 3.0 mg/ml it exists predominantly as a dimer, SDS-PAGE) [Dubey 1992]
Names used in Moraxella sp.: M.MspI [Dubey 1992]; MspI DNA methyltransferase [Dubey 1992]

Protein in Chaetopterus variopedatus: studied in [del Gaudio 1999]
Substrates and products in Chaetopterus variopedatus: S-adenosyl-L-methionine + DNA -> S-adenosyl-L-homocysteine + DNA containing 5-methylcytosine [del Gaudio 1999]; S-adenosyl-L-methionine + DNA -> S-adenosyl-L-homocysteine + DNA containing 5-methylcytosine (the enzyme is unable to make de novo methylation in double stranded DNA, methylation occurs at maximal rate on hemimethylated ds DNA) [del Gaudio 1999]
KM in Chaetopterus variopedatus: 0.021 mM for S-adenosyl-L-methionine [del Gaudio 1999]
Source tissue in Chaetopterus variopedatus: embryo [del Gaudio 1999]
Subunits in Chaetopterus variopedatus: monomer (1 * 200000, SDS-PAGE) [del Gaudio 1999]
Molecular weight in Chaetopterus variopedatus: 150000-200000 Da (gel filtration) [del Gaudio 1999]; 200000 Da (1 * 200000, SDS-PAGE) [del Gaudio 1999]

Protein in Fragaria x ananassa: MET1a (C4P086), MET1b (C4P087) (MET1a (C4P086): gene FaDRMa; MET1b (C4P087): gene FaDRMa) [Chang 2009]
Natural substrates and products in Fragaria x ananassa: DNA + S-adenosyl-L-methionine -> DNA containing 5-methylcytosine + S-adenosyl-L-homocysteine [Chang 2009]
Cofactors in Fragaria x ananassa: S-adenosyl-L-methionine [Chang 2009]
Cloning in Fragaria x ananassa: enzyme MET1 is encoded by DRM, i.e domain-rearranged methyltransferase, genes FaDRMa, FaDRMb and FaDRMc, DNA and amino acid sequence determination and analysis, DRMa expression analysis and phylogenetic analysis, overview [Chang 2009]; enzyme MET1 is encoded by DRM, i.e domain-rearranged methyltransferase, genes FaDRMa, FaDRMb and FaDRMc, DNA and amino acid sequence determination and analysis, DRMb expression analysis and phylogenetic analysis, overview [Chang 2009]
Names used in Fragaria x ananassa: DNA-methyltransferase [Chang 2009]; MET1 [Chang 2009]

Protein in Shigella sonnei: studied in [Ryazanova 2011]; ssoIIM (P34879) [Konarev 2014]
Reaction and mechanism in Shigella sonnei: S-adenosyl-L-methionine + DNA containing cytosine = S-adenosyl-L-homocysteine + DNA containing 5-methylcytosine (the TSM biosensor method to study the interaction of M.SsoII with a 60 bp double-stranded DNA immobilized on the surface of a thickness shear mode (TSM) acoustic transducer. M.SsoII demonstrates a strong binding with any DNA duplex immobilized on the TSM transducer surface) [Ryazanova 2011]
Crystal structure in Shigella sonnei: small-angle X-ray scattering reveals two distinct protein domains of unequal size. The larger domain matches the crystallographic structure of DNA methyltransferase HhaI, and the cleft in this domain is occupied by DNA in the model. Homology modeling represents the N-terminal region either as a flexible chain of dummy residues or as a rigid structure of a homologous protein connected to the methyltransferase domain by a short flexible linker. Both models demonstrate high mobility of the N-terminal region [Konarev 2014]
Names used in Shigella sonnei: SsoII [Ryazanova 2011]; M.SsoII [Konarev 2014]; ssoIIM [Konarev 2014]

Protein in Bacillus subtilis: studied in [Gunthert 1981]
Substrates and products in Bacillus subtilis: S-adenosyl-L-methionine + DNA -> S-adenosyl-L-homocysteine + DNA containing 5-methylcytosine [Gunthert 1981]
Storage in Bacillus subtilis: -20°C, 100 mM Tris-HCl, pH 8.4, 1 mM dithioerythritol, 0.005% Brij 58, 50% glycerol, M.BsuRIa loses 10% of its activity and M.BsuRIb loses about 30% of its activity after 3 months [Gunthert 1981]
Purification in Bacillus subtilis: M.BsuRIa and M.BsuRIb [Gunthert 1981]
Names used in Bacillus subtilis: M.BsuRIa [Gunthert 1981]; M.BsuRIb [Gunthert 1981]

Protein in Paracentrotus lividus: studied in [di Giaimo 2001]
Substrates and products in Paracentrotus lividus: S-adenosyl-L-methionine + DNA -> S-adenosyl-L-homocysteine + DNA containing 5-methylcytosine [di Giaimo 2001]
Source tissue in Paracentrotus lividus: embryo (Dnmt1 is removed from embryonic cells before gastrulation to be synthesized again at different levels in different cell types) [di Giaimo 2001]; Dnmt1 is removed from embryonic cells before gastrulation to be synthesized again at different levels in different cell types [di Giaimo 2001]
Post-translational modification in Paracentrotus lividus: proteolytic modification (at blastula stage a proteolytic mechanism hydrolyses the enzyme present in all embryonic cells by removing a peptide of about 45000 Da from the amino terminal region of the 190000 Da enzyme initially synthesized on maternal transcripts. The resulting 145000 Da enzyme shows modified catalytic properties, different antibody reactivity and is rapidly destroyed in the few hours before gastrulation) [di Giaimo 2001]
Names used in Paracentrotus lividus: Dnmt1 [di Giaimo 2001]

Protein in Adeno-associated virus: AAV [Hoelzer 2008]
Natural substrates and products in Adeno-associated virus: DNA + S-adenosyl-L-methionine -> DNA containing 5-methylcytosine + S-adenosyl-L-homocysteine (DNA GC content, CpG frequency and methylation status, overview) [Hoelzer 2008]
Substrates and products in Adeno-associated virus: DNA + S-adenosyl-L-methionine -> DNA containing 5-methylcytosine + S-adenosyl-L-homocysteine [Hoelzer 2008]
Cofactors in Adeno-associated virus: S-adenosyl-L-methionine [Hoelzer 2008]
Names used in Adeno-associated virus: DNA methyltransferase [Hoelzer 2008]; DNMT [Hoelzer 2008]

Protein in Frog virus 3: FV3 [Hoelzer 2008]
Natural substrates and products in Frog virus 3: DNA + S-adenosyl-L-methionine -> DNA containing 5-methylcytosine + S-adenosyl-L-homocysteine (DNA GC content, CpG frequency and methylation status, overview) [Hoelzer 2008]
Substrates and products in Frog virus 3: DNA + S-adenosyl-L-methionine -> DNA containing 5-methylcytosine + S-adenosyl-L-homocysteine [Hoelzer 2008]
Cofactors in Frog virus 3: S-adenosyl-L-methionine [Hoelzer 2008]
Names used in Frog virus 3: DNA methyltransferase [Hoelzer 2008]; DNMT [Hoelzer 2008]

Protein in Gammaherpesvirinae / Iridoviridae / Papillomaviridae / Polyomaviridae / Ranid herpesvirus 1: studied in [Hoelzer 2008]
Natural substrates and products in Gammaherpesvirinae / Iridoviridae / Papillomaviridae / Polyomaviridae / Ranid herpesvirus 1: DNA + S-adenosyl-L-methionine -> DNA containing 5-methylcytosine + S-adenosyl-L-homocysteine (DNA GC content, CpG frequency and methylation status, overview) [Hoelzer 2008]
Substrates and products in Gammaherpesvirinae / Iridoviridae / Papillomaviridae / Polyomaviridae / Ranid herpesvirus 1: DNA + S-adenosyl-L-methionine -> DNA containing 5-methylcytosine + S-adenosyl-L-homocysteine [Hoelzer 2008]
Cofactors in Gammaherpesvirinae / Iridoviridae / Papillomaviridae / Polyomaviridae / Ranid herpesvirus 1: S-adenosyl-L-methionine [Hoelzer 2008]
Names used in Gammaherpesvirinae / Iridoviridae / Papillomaviridae / Polyomaviridae / Ranid herpesvirus 1: DNA methyltransferase [Hoelzer 2008]; DNMT [Hoelzer 2008]

Protein in Lymphocystis disease virus 1: FLDV [Hoelzer 2008]
Natural substrates and products in Lymphocystis disease virus 1: DNA + S-adenosyl-L-methionine -> DNA containing 5-methylcytosine + S-adenosyl-L-homocysteine (DNA GC content, CpG frequency and methylation status, overview) [Hoelzer 2008]
Substrates and products in Lymphocystis disease virus 1: DNA + S-adenosyl-L-methionine -> DNA containing 5-methylcytosine + S-adenosyl-L-homocysteine [Hoelzer 2008]
Cofactors in Lymphocystis disease virus 1: S-adenosyl-L-methionine [Hoelzer 2008]
Names used in Lymphocystis disease virus 1: DNA methyltransferase [Hoelzer 2008]; DNMT [Hoelzer 2008]

Protein in Pisum sativum: studied in [Pradhan 1998]
Substrates and products in Pisum sativum: S-adenosyl-L-methionine + DNA -> S-adenosyl-L-homocysteine + DNA containing 5-methylcytosine [Pradhan 1998]
Localisation in Pisum sativum: nucleus [Pradhan 1998]
Source tissue in Pisum sativum: expression is confined mostly to the rapidly dividing tissues of the plant [Pradhan 1998]; shoot tip [Pradhan 1998]

Protein in Mycoplasma arthritidis: hhaIM (B3PM23) (strain 158-1 contains MarII, an isoschizomer of the HhaI DNA methyltransferase, gene Marth_orf138) [Luo 2009]
Substrates and products in Mycoplasma arthritidis: MarII is a GCGC site recognizing DNA methyltransferase analogous to M.HhaI, not M.MarI, overview [Luo 2009]
Temperature optimum in Mycoplasma arthritidis: 37 °C (assay at) [Luo 2009]
Cloning in Mycoplasma arthritidis: gene Marth_orf138, DNA and amino acid sequence determination and analysis, expression in Escherichia coli [Luo 2009]
Names used in Mycoplasma arthritidis: MarII [Luo 2009]

Protein in Spirulina sp.: studied in [Aubol 2003]
Substrates and products in Spirulina sp.: S-adenosyl-L-methionine + DNA -> S-adenosyl-L-homocysteine + DNA containing 5-methylcytosine [Aubol 2003]
Activators (+) in Spirulina sp.: no modulation of catalytic activity in response to 5-methyl cytosine [Aubol 2003]
Names used in Spirulina sp.: M.SssI [Aubol 2003]

Protein in Malacoplasma penetrans: MYPE4940 (Q8EVR5) [Albert 2018]
Variants in Malacoplasma penetrans: creation of genes encoding circularly permuted variants of M.MpeI. Eleven of the fourteen M.MpeI permutants have detectable MTase activity. Permutant cp62M.MpeI, in which the new N-terminus is located between conserved motifs II and III, has by far the highest activity, comparable to the activity of wild-type M.MpeI. The MTase activity of the permutants measured in cell extracts is in most cases substantially lower than that of the wild-type enzyme, although permutation sites were designed to fall outside of conserved motifs [Albert 2018]
Names used in Malacoplasma penetrans: M.MpeI [Albert 2018]; MYPE4940 [Albert 2018]

Protein in cellular organism: studied in [Roberts 1992]
Substrates and products in cellular organism: S-adenosyl-L-methionine + DNA -> S-adenosyl-L-homocysteine + DNA containing 5-methylcytosine [Roberts 1992]
Names used in cellular organism: this is a large group of enzymes most of which, with enzymes of similar site specificity listed as EC 3.1.21.3, 4 or 5, form so-called "restriction-modification systems". A complete listing of all these enzymes has been produced by R.J. Roberts, this list is updated annually [Roberts 1992]

Protein in Geobacillus stearothermophilus H3: phi-bsshIIM (Q60171) (H3) [Schumann 1996]
Substrates and products in Geobacillus stearothermophilus H3: S-adenosyl-L-methionine + DNA -> S-adenosyl-L-homocysteine + DNA containing 5-methylcytosine [Schumann 1996]; S-adenosyl-L-methionine + DNA -> S-adenosyl-L-homocysteine + DNA containing 5-methylcytosine (methylation targets of M.BssHII: ACGCGT/CCGCGG MluI/SacII, PuGCGCPy HaeII, PuCCGGPy Cfr10I and GCGCGC BssHII) [Schumann 1996]

Protein in Bacillus subtilis phage PHI3T / Bacillus subtilis phage rho11S: studied in [Noyer-Weidner 1994]
Substrates and products in Bacillus subtilis phage PHI3T / Bacillus subtilis phage rho11S: S-adenosyl-L-methionine + DNA -> S-adenosyl-L-homocysteine + DNA containing 5-methylcytosine [Noyer-Weidner 1994]; S-adenosyl-L-methionine + DNA -> S-adenosyl-L-homocysteine + DNA containing 5-methylcytosine (enzyme methylates the cytosine of the DNA target sequence TCGA) [Noyer-Weidner 1994]

Protein in Lysinibacillus sphaericus: enzyme M.BspRI [Rasko 2000]
Natural substrates and products in Lysinibacillus sphaericus: enzyme induces DNA bending, a mechanism to establish specific interface between proteins and DNA. Enzymes recognizing a cytosine 3' to the target cytosine tend to induce greater bends than enzymes with guanine in this position [Rasko 2000]
Substrates and products in Lysinibacillus sphaericus: S-adenosyl-L-methionine + DNA -> S-adenosyl-L-homocysteine + DNA containing 5-methylcytosine [Rasko 2000]

Protein in Salmonella enterica subsp. enterica serovar Infantis: enzyme M.SInI [Rasko 2000]
Natural substrates and products in Salmonella enterica subsp. enterica serovar Infantis: enzyme induces DNA bending, a mechanism to establish specific interface between proteins and DNA. Enzymes recognizing a cytosine 3' to the target cytosine tend to induce greater bends than enzymes with guanine in this position [Rasko 2000]
Substrates and products in Salmonella enterica subsp. enterica serovar Infantis: S-adenosyl-L-methionine + DNA -> S-adenosyl-L-homocysteine + DNA containing 5-methylcytosine [Rasko 2000]

Protein in Staphylococcus aureus: enzyme M.Sau961 [Rasko 2000]
Natural substrates and products in Staphylococcus aureus: enzyme induces DNA bending, a mechanism to establish specific interface between proteins and DNA. Enzymes recognizing a cytosine 3' to the target cytosine tend to induce greater bends than enzymes with guanine in this position [Rasko 2000]
Substrates and products in Staphylococcus aureus: S-adenosyl-L-methionine + DNA -> S-adenosyl-L-homocysteine + DNA containing 5-methylcytosine [Rasko 2000]

Protein in Adeno-associated virus AAV: AAV [Hoelzer 2008]
Natural substrates and products in Adeno-associated virus AAV: DNA + S-adenosyl-L-methionine -> DNA containing 5-methylcytosine + S-adenosyl-L-homocysteine (DNA GC content, CpG frequency and methylation status, overview) [Hoelzer 2008]
Substrates and products in Adeno-associated virus AAV: DNA + S-adenosyl-L-methionine -> DNA containing 5-methylcytosine + S-adenosyl-L-homocysteine [Hoelzer 2008]

Protein in Frog virus 3 FV3: FV3 [Hoelzer 2008]
Natural substrates and products in Frog virus 3 FV3: DNA + S-adenosyl-L-methionine -> DNA containing 5-methylcytosine + S-adenosyl-L-homocysteine (DNA GC content, CpG frequency and methylation status, overview) [Hoelzer 2008]
Substrates and products in Frog virus 3 FV3: DNA + S-adenosyl-L-methionine -> DNA containing 5-methylcytosine + S-adenosyl-L-homocysteine [Hoelzer 2008]

Protein in Lymphocystis disease virus 1 FLDV: FLDV [Hoelzer 2008]
Natural substrates and products in Lymphocystis disease virus 1 FLDV: DNA + S-adenosyl-L-methionine -> DNA containing 5-methylcytosine + S-adenosyl-L-homocysteine (DNA GC content, CpG frequency and methylation status, overview) [Hoelzer 2008]
Substrates and products in Lymphocystis disease virus 1 FLDV: DNA + S-adenosyl-L-methionine -> DNA containing 5-methylcytosine + S-adenosyl-L-homocysteine [Hoelzer 2008]

Protein in Spirulina sp. MW-1: studied in [Aubol 2003]
Substrates and products in Spirulina sp. MW-1: S-adenosyl-L-methionine + DNA -> S-adenosyl-L-homocysteine + DNA containing 5-methylcytosine [Aubol 2003]

Protein in Mycoplasma arthritidis 158L3-1: hhaIM (B3PM23) (strain 158-1 contains MarII, an isoschizomer of the HhaI DNA methyltransferase, gene Marth_orf138) [Luo 2009]
Substrates and products in Mycoplasma arthritidis 158L3-1: MarII is a GCGC site recognizing DNA methyltransferase analogous to M.HhaI, not M.MarI, overview [Luo 2009]

Protein in Ranid herpesvirus 2: studied in [Hoelzer 2008]
Substrates and products in Ranid herpesvirus 2: DNA + S-adenosyl-L-methionine -> DNA containing 5-methylcytosine + S-adenosyl-L-homocysteine (DNA GC content, CpG frequency and methylation status, overview) [Hoelzer 2008]

Protein in Spiroplasma monobiae ATCC 33825: sssIM (P15840) [Slaska-Kiss 2012, Stier 2013, Albert 2018]
Substrates and products in Spiroplasma monobiae ATCC 33825: enzyme can additionally deaminate cytosine to uracil in a slow reaction in the absence of SAM, and the rate of this reaction can be increased by the SAM analogue 5'-amino-5'-deoxyadenosine. SssI-catalyzed deamination of C5-methylcytosine is not detected [Stier 2013]

Protein in Escherichia coli BW25113: studied in [Militello 2020]
Substrates and products in Escherichia coli BW25113: S-adenosyl-L-methionine + DNA containing 5'CCWGG3' -> S-adenosyl-L-homocysteine + DNA containing 5'CCWGG3' containing 5-methylcytosine [Militello 2020]

Protein in Malacoplasma penetrans HF-2: MYPE4940 (Q8EVR5) [Albert 2018]

References:
[Roberts 1992] Roberts, R.J.; Macelis, D. Restriction enzymes and their isoschizomers (1992), Nucleic Acids Res., 20, 2167-2180.
[Gunthert 1981] Gunthert, U.; Freund, M.; Trautner, T.A. Restriction and modification in Bacillus subtilis: two DNA methyltransferases with BsuRI specificity. I. Purification and physical properties (1981), J. Biol. Chem., 256, 9340-9345.
[Dubey 1992] Dubey, A.K.; Mollet, B.; Roberts, R.J. Purification and characterization of the MspI DNA methyltransferase cloned and overexpressed in E. coli (1992), Nucleic Acids Res., 20, 1579-1585.
[Schumann 1996] Schumann, J.; Walter, J.; Willert, J.; Wild, C.; Koch, D.; Trautner, T.A. M.BssHII, a multispecific cytosine-C5-DNA-methyltransferase with unusual target recognizing properties (1996), J. Mol. Biol., 257, 949-959.
[di Giaimo 2001] di Giaimo, R.; Locascio, A.; Aniello, F.; Branno, M.; del Gaudio, R.; Potenza, N.; Geraci, G. DNA (cytosine-5) methyltransferase turnover and cellular localization in developing Paracentrotus lividus sea urchin embryo (2001), Gene, 272, 199-208.
[Noyer-Weidner 1994] Noyer-Weidner, M.; Walter, J.; Terschueren, P.A.; Chai, S.; Trautner, T.A. M.f3TII: a new monospecific DNA (cytosine-C5) methyltransferase with pronounced amino acid sequence similarity to a family of adenine-N6-DNA-methyltransferases (1994), Nucleic Acids Res., 22, 5517-5523.
[del Gaudio 1999] del Gaudio, R.; Di Giaimo, R.; Potenza, N.; Branno, M.; Aniello, F.; Geraci, G. Characterization of a new variant DNA (cytosine-5)-methyltransferase unable to methylate double stranded DNA isolated from the marine annelid worm Chaetopterus variopedatus (1999), FEBS Lett., 460, 380-384.
[Pradhan 1998] Pradhan, S.; Cummings, M.; Roberts, R.J.; Adams, R.L. Isolation, characterization and baculovirus-mediated expression of the cDNA encoding cytosine DNA methyltransferase from Pisum sativum (1998), Nucleic Acids Res., 26, 1214-1222.
[Rasko 2000] Rasko, T.; Finta, C.; Kiss, A. DNA bending induced by DNA (cytosine-5) methyltransferases (2000), Nucleic Acids Res., 28, 3083-3091.
[Aubol 2003] Aubol, B.E.; Reich, N.O. Murine DNA cytosine C(5)-methyltransferase: in vitro studies of de novo methylation spreading (2003), Biochem. Biophys. Res. Commun., 310, 209-214.
[Luo 2009] Luo, W.; Tu, A.H.; Cao, Z.; Yu, H.; Dybvig, K. Identification of an isoschizomer of the HhaI DNA methyltransferase in Mycoplasma arthritidis (2009), FEMS Microbiol. Lett., 290, 195-198.
[Hoelzer 2008] Hoelzer, K.; Shackelton, L.; Parrish, C. Presence and role of cytosine methylation in DNA viruses of animals (2008), Nucleic Acids Res., 36, 2825-2837.
[Chang 2009] Chang, L.; Zhang, Z.; Han, B.; Li, H.; Dai, H.; He, P.; Tian, H. Isolation of DNA-methyltransferase genes from strawberry (Fragaria x ananassa Duch.) and their expression in relation to micropropagation (2009), Plant Cell Rep., 28, 1373-1384.
[Ryazanova 2011] Ryazanova, A.Y.; Kubareva, E.A.; Grman, I.; Lavrova, N.V.; Ryazanova, E.M.; Oretskaya, T.S.; Hianik, T. The study of the interaction of (cytosine-5)-DNA methyltransferase SsoII with DNA by acoustic method (2011), Analyst, 136, 1227-1233.
[Slaska-Kiss 2012] Slaska-Kiss, K.; Timar, E.; Kiss, A. Complementation between inactive fragments of SssI DNA methyltransferase (2012), BMC Mol. Biol., 13, 17.
[Stier 2013] Stier, I.; Kiss, A. Cytosine-to-uracil deamination by SssI DNA methyltransferase (2013), PLoS ONE, 8, e79003.
[Konarev 2014] Konarev, P.V.; Kachalova, G.S.; Ryazanova, A.Y.; Kubareva, E.A.; Karyagina, A.S.; Bartunik, H.D.; Svergun, D.I. Flexibility of the linker between the domains of DNA methyltransferase SsoII revealed by small-angle X-ray scattering: implications for transcription regulation in SsoII restriction-modification system (2014), PLoS ONE, 9, e93453.
[Albert 2018] Albert, P.; Varga, B.; Zsibrita, N.; Kiss, A. Circularly permuted variants of two CG-specific prokaryotic DNA methyltransferases (2018), PLoS ONE, 13, e0197232 .
[Militello 2020] Militello, K.T.; Finnerty-Haggerty, L.; Kambhampati, O.; Huss, R.; Knapp, R. DNA cytosine methyltransferase enhances viability during prolonged stationary phase in Escherichia coli (2020), FEMS Microbiol. Lett., 367, fnaa166.